RHEA:71927: tauroursodeoxycholate(out) + 2 Na(+)(out) = tauroursodeoxycholate(in) + 2 Na(+)(in)

Left side:
- tauroursodeoxycholate (outside): CHEBI:132028; formula C26H44NO6S, charge -1; SMILES C[C@H](CCC(=O)NCCS(=O)(=O)[O-])[C@H]1CC[C@H]2[C@@H]3[C@@H](O)C[C@@H]4C[C@H](O)CC[C@]4(C)[C@H]3CC[C@]12C
- 2 x Na(+) [sodium(1+)] (outside): CHEBI:29101; formula Na, charge 1; SMILES [Na+]
Right side:
- tauroursodeoxycholate (inside): CHEBI:132028; formula C26H44NO6S, charge -1; SMILES C[C@H](CCC(=O)NCCS(=O)(=O)[O-])[C@H]1CC[C@H]2[C@@H]3[C@@H](O)C[C@@H]4C[C@H](O)CC[C@]4(C)[C@H]3CC[C@]12C
- 2 x Na(+) [sodium(1+)] (inside): CHEBI:29101; formula Na, charge 1; SMILES [Na+]
Reaction SMILES (left to right): [H][C@@]12C[C@H](O)CC[C@]1(C)[C@@]1([H])CC[C@@]3(C)[C@@]([H])(CC[C@]3([H])[C@H](C)CCC(=O)NCCS(=O)(=O)[O-])[C@]1([H])[C@@H](O)C2.[Na+].[Na+]>>[H][C@@]12C[C@H](O)CC[C@]1(C)[C@@]1([H])CC[C@@]3(C)[C@@]([H])(CC[C@]3([H])[C@H](C)CCC(=O)NCCS(=O)(=O)[O-])[C@]1([H])[C@@H](O)C2.[Na+].[Na+]
Status: approved, transport across a membrane, chemically balanced.

Enzymes curated in Swiss-Prot (8 proteins, 5 organisms):
- Oryctolagus cuniculus (Rabbit): SLC10A2, Ileal sodium/bile acid cotransporter (Q28727; experimental; PMID:10484607)
- Rattus norvegicus (Rat): Slc10a1, Hepatic sodium/bile acid cotransporter (P26435; experimental; PMID:9486191); Slc10a2, Ileal sodium/bile acid cotransporter (Q62633; by similarity)
- Cricetulus griseus (Chinese hamster) (Cricetulus barabensis griseus): SLC10A2, Ileal sodium/bile acid cotransporter (Q60414; by similarity)
- Homo sapiens (Human): SLC10A2, Ileal sodium/bile acid cotransporter (Q12908; by similarity); SLC10A1, Hepatic sodium/bile acid cotransporter (Q14973; by similarity)
- Mus musculus (Mouse): Slc10a1, Hepatic sodium/bile acid cotransporter (O08705; by similarity); Slc10a2, Ileal sodium/bile acid cotransporter (P70172; by similarity)

Literature: PMID:10484607, PMID:9486191
